II-alpha
Organism: Homo sapiens
Source: UniProt tissue, tissue

Members (4):
PRKAR1A, PRKAR1B, PRKAR2A, PRKAR2B